Pathway figure: Fucoxanthin prevents breast cancer metastasis by interrupting circulating tumor cells adhesion and transendothelial migration
Paper: Fucoxanthin prevents breast cancer metastasis by interrupting circulating tumor cells adhesion and transendothelial migration. Weiyu Wang, et al. Front Pharmacol. 2022;13:960375. PMC9500434, F8
Text mining of the figure suggests these Homo sapiens genes: ICAM1, VCAM1, CFL1, ZEB1, CDH2, CTNNB1
Text mining of the figure suggests these Mus musculus genes: Cfl1, Zeb1, Cdh2, Ctnnb1

Caption: Schematic diagram of the mechanism of Fx prevents breast cancer metastasis. On the one hand, Fx inhibits TNF-α-induced CAMs (ICAM-1, VCAM-1, and E-selectin) expression on endothelial cells by inhibiting the NF-кB signaling pathway, resulting in the interruption of CTCs adhesion to the vascular endothelium. On the other hand, Fx reduces EMT and cancer cell motility by regulating PI3K/AKT and FAK/Paxillin signaling pathways, resulting in the inhibition of cancer cell transendothelial migration. Furthermore, Fx enhances antitumor immune responses by substantially increasing the subsets of Tc cells in the peripheral immune system. These beneficial effects of Fx collectively resulted in the suppression of CTCs-induced cancer metastasis.
